Organism: Pseudomonas aeruginosa PAO1
Location: Cytoplasmic Membrane
General function: aerobic respiration, oxidation-reduction process
Specific function: cytochrome-c oxidase activity, iron ion binding, electron carrier activity, heme binding

Gene Ontology
Component: integral component of membrane; plasma membrane respiratory chain complex IV
Function: cytochrome-c oxidase activity; iron ion binding; electron carrier activity; heme binding
Process: aerobic respiration; oxidation-reduction process

Protein: probable cytochrome oxidase subunit (PA1856)